Organism: Caenorhabditis elegans

Sub-pathway: pyridoxine 5'-phosphate from D-erythrose 4-phosphate
Step 3 of 5: Probable phosphoserine aminotransferase, gene F26H9.5, UniProt P91856, EC 2.6.1.52
  O-phospho-L-serine + 2-oxoglutarate = 3-phosphooxypyruvate + L-glutamate [RHEA:14329]
  4-(phosphooxy)-L-threonine + 2-oxoglutarate = (R)-3-hydroxy-2-oxo-4-phosphooxybutanoate + L-glutamate [RHEA:16573]
  Cofactors: pyridoxal 5'-phosphate

Pathway: pyridoxine 5'-phosphate biosynthesis (cofactor biosynthesis) in Caenorhabditis elegans.
